Organism: Mus musculus
Source: TRRUST v2
Content: regulatory links found by sentence-based text mining and checked by hand

Activated targets (6):
- Rhox5 (reproductive homeobox 5): PMID 19285002
- Lyl1 (lymphoblastomic leukemia 1): PMID 17053063
- Epha7 (Eph receptor A7): PMID 9010230
- Csf1r (colony stimulating factor 1 receptor): PMID 9506963
- Fli1 (Fli1 proto-oncogene, ETS transcription factor): PMID 19829305
- Dntt (deoxynucleotidyltransferase, terminal): PMID 8887642

Repressed targets (2):
- Tollip (toll interacting protein): PMID 21867680
- Fcer1g (Fc receptor, IgE, high affinity I, gamma polypeptide): PMID 18629488

Targets, direction not stated (4):
- Cd1d1 (CD1d1 antigen): PMID 16002702
- Fcer1a (Fc receptor, IgE, high affinity I, alpha polypeptide): PMID 18629488
- Il3 (interleukin 3): PMID 8662845
- Tal1 (T cell acute lymphocytic leukemia 1): PMID 9786909

Transcription factor: Elf1 (E74 like ETS transcription factor 1)
